Organism: Burkholderia vietnamiensis (strain G4 / LMG 22486) (Burkholderia cepacia (strain R1808))

Member: tRNA-cytidine(32) 2-sulfurtransferase, gene ttcA (Bcep1808_3068), UniProt A4JIF6, EC 2.8.1.-
  cytidine(32) in tRNA + S-sulfanyl-L-cysteinyl-[cysteine desulfurase] + AH2 + ATP => 2-thiocytidine(32) in tRNA + L-cysteinyl-[cysteine desulfurase] + A + AMP + diphosphate + H(+) [RHEA:57048]
  Cofactors: Mg(2+), [4Fe-4S] cluster
  Location: Cytoplasm
  Evidence for the pathway: by sequence model

Pathway: tRNA modification in Burkholderia vietnamiensis (strain G4 / LMG 22486) (Burkholderia cepacia (strain R1808)).
